Regulation of cilium assembly enabled by smc3 Drer
Organism: Danio rerio
Type: Gene Ontology causal activity model
Gene products: smc3

Activities:
1. activity of smc3 [PMID 41263044]
   is causally upstream of or within regulation of cilium assembly [PMID 41263044]

2. activity of smc3 [PMID 41263044]
   is causally upstream of or within neuromast hair cell development [PMID 41263044]